Protein: DTNBP1 (dystrobrevin binding protein 1)
Species: Homo sapiens
Database: PhosphoSitePlus regulatory sites
Protein type: Vesicle
UniProt: Q96EV8

Modified sites with a known effect (2):
- S297 phosphorylation: ELRAKPPsSSSTCTD | domain Dysbindin | function: protein degradation; ubiquitination | process: cell growth, inhibited; transcription, inhibited | note: phosphorylation inhibits cofilin transcription and does not reduce surface NR2A levels | PMID 30062698
- S299 phosphorylation: RAKPPSSsSTCTDSA | domain Dysbindin | function: protein degradation; ubiquitination | process: cell growth, inhibited; transcription, inhibited | note: phosphorylation inhibits cofilin transcription and does not reduce surface NR2A levels | PMID 30062698
